SLC4A5 (Homo sapiens): relations recorded in Comparative Toxicogenomics Database
Pathway Commons computed the links between genes from records about chemicals. Many just mean that two genes share a chemical or a treatment in the cited papers.

SLC4A5 is affected by Arsenic [PMID 25304211]; CGP 52608 [PMID 28238834]; O-methyleugenol [PMID 32234424]; acrylamide [PMID 32763439, 35032568]; aflatoxin B1 [PMID 27153756, 30157460]; benzo[a]pyrene diol epoxide I [PMID 20382639]; bisphenol A [PMID 31601247]; butan-1-ol [PMID 29432896]; clorgyline [PMID 19691856]; fulvestrant [PMID 31601247]; malathion [PMID 37047231]; propanal [PMID 26079696].
SLC4A5 is in a complex with RORA.